Lama4 (MGI:MGI:109321)
Organism: Mus musculus
Type: Gene Ontology causal activity model

Annotated activities:
- Lama4 acts causally upstream of or within brown fat cell differentiation (results in acquisition of features of adipocyte) [PMID 18492766]
- Lama4 acts causally upstream of or within blood vessel development (occurs in capillary) [PMID 11809810]
Other statements:
- Lama4 (located in basement membrane (part of arteriole)) [PMID 9396756]
- Lama4 (located in basement membrane (part of capillary)) [PMID 15895400]
- Lama4 (located in basement membrane (part of capillary)) [PMID 9396756]
- Lama4 (located in basement membrane (part of decidua)) [PMID 15895400]
- Lama4 (located in basement membrane (part of head of caudate nucleus)) [PMID 18757743]
- Lama4 (located in basement membrane (part of venule)) [PMID 9396756]
- Lama4 (located in basement membrane) [PMID 9614228]